Relations of Homo sapiens nitric oxide in Recon X, through Pathway Commons
Pathway Commons derived these pairs by rule from the database's reactions. Any PMIDs belong to those reactions, and may not test the pair.

nitric oxide is produced from L-argininium(1+) [PMID 7515853, 7526779, 8782602, 9173876, 11125020, 11463332 and 5 more]; N(5)-[(Z)-amino(hydroxyimino)methyl]ornithine [PMID 7515853, 7545544, 7558036, 11125020].
nitric oxide is used to produce L-argininium(1+) [PMID 7515853, 11125020]; N(5)-[(Z)-amino(hydroxyimino)methyl]ornithine [PMID 7515853, 11125020].
nitric oxide reacts with L-citrulline [PMID 7515853, 11125020].